Reaction: NADP+ + L-Malate <-> Pyruvate + H+ + NADPH + CO2 (SABIO-RK) (part 2 of 2)

Ricinus communis: malate dehydrogenase (oxaloacetate-decarboxylating) (NADP+) (EC 1.1.1.40).
  NADP+ + L-Malate => CO2 + Pyruvate + NADPH + H+; rate law Michaelis-Menten; pH 7.65, 25 °C; concentration(L-Malate) 0.005 M, concentration(NADP+) 0 to 0.001 M, concentration(Mg2+) 0.01 M, concentration(unknown compound) 0.0005 mg/ml, Km(NADP+) 1.03e-05 ± 2e-07 M, Vmax 0.0002817 ± 1e-05 mol s^-1 g^-1
  NADP+ + L-Malate => Pyruvate + CO2 + H+ + NADPH; rate law Competitive product inhibition; pH 7.65, 25 °C; concentration(unknown compound) 0.0005 mg/ml, concentration(Pyruvate) 0 to 0.02 M, Ki(Pyruvate) 0.016 ± 0.002 M, concentration(Mg2+) 0.01 M, concentration(L-Malate) 0 to 0.005 M, concentration(NADP+) 0.001 M
  L-Malate + NADP+ => Pyruvate + H+ + CO2 + NADPH; rate law Noncompetitive product inhibition; pH 7.65, 25 °C; concentration(unknown compound) 0.0005 mg/ml, concentration(L-Malate) 0 to 0.005 M, Ki(CO2) 0.00083 ± 6e-05 M, concentration(NADP+) 0.001 M, concentration(Mg2+) 0.01 M, concentration(CO2) 0 to 0.0004 M
  L-Malate + NADP+ => Pyruvate + NADPH + CO2 + H+; rate law Mixed competitive product inhibition; pH 7.65, 25 °C; concentration(unknown compound) 0.0005 mg/ml, concentration(NADPH) 0 to 0.001 M, concentration(Mg2+) 0.01 M, concentration(NADP+) 0.001 M, concentration(L-Malate) 0 to 0.005 M, Ki(NADPH) 0.00168 ± 0.00014 M, Ki(NADPH) 0.000492 ± 1.2e-05 M
  NADP+ + L-Malate => H+ + CO2 + Pyruvate + NADPH; rate law Mixed competitive product inhibition; pH 7.65, 25 °C; Ki(NADPH) 0.00051 ± 7e-05 M, concentration(L-Malate) 0.005 M, concentration(unknown compound) 0.0005 mg/ml, concentration(Mg2+) 0.01 M, concentration(NADP+) 0 to 0.001 M, Ki(NADPH) 4.6e-05 ± 2e-06 M, concentration(NADPH) 0 to 0.0001 M
  L-Malate + NADP+ => Pyruvate + NADPH + H+ + CO2; rate law Mixed competitive product inhibition; pH 7.65, 25 °C; Ki(CO2) 0.000965 ± 4.5e-05 M, concentration(L-Malate) 0.005 M, concentration(Mg2+) 0.01 M, concentration(CO2) 0 to 0.0004 M, Ki(CO2) 0.0003718 ± 9e-07 M, concentration(NADP+) 0 to 0.001 M, concentration(unknown compound) 0.0005 mg/ml
  NADP+ + L-Malate => Pyruvate + H+ + NADPH + CO2; rate law Mixed competitive product inhibition; pH 7.65, 25 °C; concentration(Pyruvate) 0 to 0.02 M, concentration(L-Malate) 0.005 M, Ki(Pyruvate) 0.159 ± 0.013 M, concentration(Mg2+) 0.01 M, concentration(unknown compound) 0.0005 mg/ml, concentration(NADP+) 0 to 0.001 M, Ki(Pyruvate) 0.024 ± 0.0002 M
  NADP+ + L-Malate => H+ + Pyruvate + CO2 + NADPH; rate law Michaelis-Menten; pH 7.65, 25 °C; concentration(unknown compound) 0.0005 mg/ml, concentration(Mg2+) 0.01 M, Vmax 0.00011 to 0.0002933 mol s^-1 g^-1, concentration(L-Malate) 0 to 0.005 M, Km(L-Malate) 0.00022 ± 1e-05 M, concentration(NADP+) 0.001 M
Saccharum officinarum: malate dehydrogenase (oxaloacetate-decarboxylating) (NADP+) (EC 1.1.1.40).
  NADP+ + L-Malate => H+ + CO2 + Pyruvate + NADPH; tissue leaf; cofactor Mn2+; pH 7.4, 30 °C; concentration(NADP+) 0.000154 M, concentration(L-Malate) 0.005 M, concentration(Mn2+) 0.001 M, Km(L-Malate) 0.00018 M
Saccharum officinarum: malate dehydrogenase (oxaloacetate-decarboxylating) (NADP+) (EC 1.1.1.40). Source: Kinetic and Structural Properties of NADP-Malic Enzyme from Sugarcane Leaves (PMID 16667267).
  L-Malate + NADP+ => H+ + CO2 + NADPH + Pyruvate; tissue leaf; cofactor Mg2+; rate law Michaelis-Menten; pH 7, 30 °C; concentration(NADP+) 0 to 0.0005 M, concentration(L-Malate) 0.005 M, Km(NADP+) 7.1e-06 M, concentration(Mg2+) 0.01 M
  L-Malate + NADP+ => CO2 + NADPH + H+ + Pyruvate; tissue leaf; cofactor Mg2+; rate law Michaelis-Menten; pH 8, 30 °C; Km(NADP+) 4.6e-06 M, concentration(L-Malate) 0.005 M, concentration(Mg2+) 0.01 M, concentration(NADP+) 0 to 0.0005 M
  NADP+ + L-Malate => NADPH + Pyruvate + H+ + CO2; tissue leaf; cofactor Mg2+; rate law Substrate inhibition; pH 7, 30 °C; concentration(Mg2+) 5e-05 M, Ki(L-Malate) 0.00014 M, concentration(L-Malate) 0 to 0.008 M, Km(L-Malate) 0.0003 M, Vmax 2.833e-06 mol s^-1 g^-1, concentration(NADP+) 0.0005 M
  L-Malate + NADP+ => Pyruvate + NADPH + H+ + CO2; tissue leaf; cofactor Mg2+; rate law Substrate inhibition; pH 7, 30 °C; Vmax 5e-06 mol s^-1 g^-1, concentration(L-Malate) 0 to 0.008 M, concentration(NADP+) 0.0005 M, Ki(L-Malate) 0.00021 M, Km(L-Malate) 0.00023 M, concentration(Mg2+) 0.0001 M
  NADP+ + L-Malate => H+ + NADPH + CO2 + Pyruvate; tissue leaf; cofactor Mg2+; rate law Substrate inhibition; pH 7, 30 °C; concentration(L-Malate) 0 to 0.008 M, concentration(NADP+) 0.0005 M, Km(L-Malate) 0.00013 M, Vmax 0.0001517 mol s^-1 g^-1, concentration(Mg2+) 0.001 M, Ki(L-Malate) 0.00269 M
  L-Malate + NADP+ => CO2 + NADPH + Pyruvate + H+; tissue leaf; cofactor Mg2+; rate law Substrate inhibition; pH 7, 30 °C; Vmax 0.0002083 mol s^-1 g^-1, concentration(L-Malate) 0 to 0.008 M, concentration(Mg2+) 0.005 M, concentration(NADP+) 0.0005 M, Ki(L-Malate) 0.00353 M, Km(L-Malate) 6e-05 M
  L-Malate + NADP+ => CO2 + H+ + Pyruvate + NADPH; tissue leaf; cofactor Mg2+; rate law Substrate inhibition; pH 7, 30 °C; concentration(Mg2+) 0.01 M, concentration(NADP+) 0.0005 M, Ki(L-Malate) 0.00495 M, concentration(L-Malate) 0 to 0.008 M, Km(L-Malate) 5.8e-05 M, Vmax 0.00094 mol s^-1 g^-1
  NADP+ + L-Malate => H+ + Pyruvate + NADPH + CO2; tissue leaf; cofactor Mg2+; rate law Hyperbolic; pH 7, 30 °C; Vmax 0.00044 mol s^-1 g^-1, concentration(Mg2+) 0.05 M, concentration(L-Malate) 0 to 0.008 M, concentration(NADP+) 0.0005 M, Km(L-Malate) 0.00016 M
  L-Malate + NADP+ => Pyruvate + CO2 + NADPH + H+; tissue leaf; cofactor Mg2+; rate law Hyperbolic; pH 7, 30 °C; concentration(L-Malate) 0 to 0.008 M, concentration(Mg2+) 0.1 M, concentration(NADP+) 0.0005 M, Km(L-Malate) 0.00043 M, Vmax 0.0004517 mol s^-1 g^-1
  L-Malate + NADP+ => H+ + CO2 + NADPH + Pyruvate; tissue leaf; cofactor Mg2+; rate law Hyperbolic; pH 8, 30 °C; Km(L-Malate) 0.00031 M, concentration(L-Malate) 0 to 0.008 M, concentration(Mg2+) 5e-05 M, concentration(NADP+) 0.0005 M, Vmax 9.45e-05 mol s^-1 g^-1
  L-Malate + NADP+ => H+ + CO2 + NADPH + Pyruvate; tissue leaf; cofactor Mg2+; rate law Hyperbolic; pH 8, 30 °C; Vmax 0.0001635 mol s^-1 g^-1, Km(L-Malate) 0.00025 M, concentration(NADP+) 0.0005 M, concentration(L-Malate) 0 to 0.008 M, concentration(Mg2+) 0.0001 M
  L-Malate + NADP+ => H+ + NADPH + Pyruvate + CO2; tissue leaf; cofactor Mg2+; rate law Hyperbolic; pH 8, 30 °C; concentration(NADP+) 0.0005 M, Vmax 0.0003633 mol s^-1 g^-1, concentration(Mg2+) 0.001 M, Km(L-Malate) 0.00017 M, concentration(L-Malate) 0 to 0.008 M
  NADP+ + L-Malate => H+ + NADPH + Pyruvate + CO2; tissue leaf; cofactor Mg2+; rate law Hyperbolic; pH 8, 30 °C; concentration(NADP+) 0.0005 M, concentration(Mg2+) 0.005 M, Km(L-Malate) 0.00011 M, concentration(L-Malate) 0 to 0.008 M, Vmax 0.00053 mol s^-1 g^-1
  NADP+ + L-Malate => H+ + CO2 + Pyruvate + NADPH; tissue leaf; cofactor Mg2+; rate law Hyperbolic; pH 8, 30 °C; concentration(NADP+) 0.0005 M, Vmax 0.001167 mol s^-1 g^-1, concentration(Mg2+) 0.01 M, concentration(L-Malate) 0 to 0.008 M, Km(L-Malate) 0.000109 M
  L-Malate + NADP+ => CO2 + Pyruvate + H+ + NADPH; tissue leaf; cofactor Mg2+; rate law Hyperbolic; pH 8, 30 °C; concentration(NADP+) 0.0005 M, concentration(Mg2+) 0.05 M, Km(L-Malate) 0.00032 M, Vmax 0.000805 mol s^-1 g^-1, concentration(L-Malate) 0 to 0.008 M
  L-Malate + NADP+ => NADPH + H+ + Pyruvate + CO2; tissue leaf; cofactor Mg2+; rate law Hyperbolic; pH 8, 30 °C; concentration(NADP+) 0.0005 M, concentration(Mg2+) 0.1 M, Km(L-Malate) 0.00048 M, Vmax 0.0005717 mol s^-1 g^-1, concentration(L-Malate) 0 to 0.008 M
  L-Malate + NADP+ => NADPH + Pyruvate + H+ + CO2; tissue leaf; cofactor Mg2+; rate law Biphasic; pH 7, 30 °C; Activation constant(Mg2+) 9e-06 M, Activation constant(Mg2+) 0.00075 M, concentration(NADP+) 0.0005 M, concentration(L-Malate) 0.005 M, Hill coefficient(Mg2+) 0.5
  L-Malate + NADP+ => Pyruvate + CO2 + NADPH + H+; tissue leaf; cofactor Mg2+; rate law Biphasic; pH 8, 30 °C; concentration(NADP+) 0.0005 M, Activation constant(Mg2+) 1e-06 M, Hill coefficient(Mg2+) 0.6, Activation constant(Mg2+) 8.4e-05 M, concentration(L-Malate) 0.005 M
Sedum spectabile: malate dehydrogenase (oxaloacetate-decarboxylating) (NADP+) (EC 1.1.1.40).
  L-Malate + NADP+ => CO2 + H+ + Pyruvate + NADPH; tissue leaf; cofactor Mn2+; pH 7.4, 30 °C; concentration(Mn2+) 0.001 M, concentration(NADP+) 0.000154 M, concentration(L-Malate) 0.005 M, Km(L-Malate) 0.00068 M
Setaria viridis: malate dehydrogenase (oxaloacetate-decarboxylating) (NADP+) (EC 1.1.1.40).
  L-Malate + NADP+ => H+ + CO2 + Pyruvate + NADPH; tissue leaf; cofactor Mn2+; pH 7.4, 30 °C; concentration(L-Malate) 0.005 M, Km(L-Malate) 0.00025 M, concentration(Mn2+) 0.001 M, concentration(NADP+) 0.000154 M
Solanum tuberosum: malate dehydrogenase (decarboxylating) (EC 1.1.1.39).
  NADP+ + L-Malate => H+ + NADPH + Pyruvate + CO2; rate law Michaelis-Menten; pH 6.5, 25 °C; concentration(Mg2+) 0.008 M, Vmax 7.667e-05 ± 1.5e-05 mol s^-1 g^-1, Km(L-Malate) 0.0123 ± 0.0026 M, concentration(NADP+) 0.006 M, concentration(L-Malate) 0.1 M
  NADP+ + L-Malate => CO2 + NADPH + Pyruvate + H+; rate law Michaelis-Menten; pH 6.5, 25 °C; Km(Mg2+) 0.001 ± 0.0004 M, concentration(NADP+) 0.006 M, concentration(Mg2+) 0.008 M, concentration(L-Malate) 0.1 M, Vmax 7.667e-05 ± 1.5e-05 mol s^-1 g^-1
Solanum tuberosum: malate dehydrogenase (decarboxylating) (EC 1.1.1.39), P37221, P37225, P37221. Source: Purification of NAD malic enzyme from potato and investigation of some physical and kinetic properties (PMID 7294802).
  L-Malate + NADP+ => NADPH + H+ + CO2 + Pyruvate; tissue tuber; cofactor Mg2+; rate law Michaelis-Menten; pH 6.5, 25 °C; concentration(NADP+) 0.006 M, Km(NADP+) 0.0017 ± 0.0007 M, concentration(L-Malate) 0.1 M, Vmax 7.667e-05 ± 1.5e-05 mol s^-1 g^-1, concentration(Mg2+) 0.008 M
  NADP+ + L-Malate => Pyruvate + H+ + CO2 + NADPH; tissue tuber; cofactor Mn2+; rate law Michaelis-Menten; pH 6.5, 25 °C; Vmax 0.0001433 ± 5.833e-05 mol s^-1 g^-1, concentration(NADP+) 0.004 M, concentration(L-Malate) 0.01 M, Km(L-Malate) 0.0042 ± 0.001 M, concentration(Mn2+) 0.0015 M
  L-Malate + NADP+ => Pyruvate + H+ + CO2 + NADPH; tissue tuber; cofactor Mn2+; rate law Michaelis-Menten; pH 6.5, 25 °C; Vmax 0.0001433 ± 5.833e-05 mol s^-1 g^-1, Km(NADP+) 0.0003 ± 0.0001 M, concentration(L-Malate) 0.01 M, concentration(NADP+) 0.004 M, concentration(Mn2+) 0.0015 M
  L-Malate + NADP+ => CO2 + Pyruvate + H+ + NADPH; tissue tuber; cofactor Mn2+; rate law Michaelis-Menten; pH 6.5, 25 °C; concentration(L-Malate) 0.01 M, concentration(Mn2+) 0.0015 M, Km(Mn2+) 0.00011 ± 3e-05 M, concentration(NADP+) 0.004 M, Vmax 0.0001433 ± 5.833e-05 mol s^-1 g^-1
Sorghum bicolor: malate dehydrogenase (oxaloacetate-decarboxylating) (NADP+) (EC 1.1.1.40).
  NADP+ + L-Malate => NADPH + H+ + CO2 + Pyruvate; tissue leaf; cofactor Mn2+; pH 7.4, 30 °C; concentration(L-Malate) 0.005 M, concentration(NADP+) 0.000154 M, Km(L-Malate) 0.0001 M, concentration(Mn2+) 0.001 M
Sulfolobus solfataricus: malate dehydrogenase (oxaloacetate-decarboxylating) (NADP+) (EC 1.1.1.40). Source: Malic enzyme from archaebacterium Sulfolobus solfataricus. Purification, structure, and kinetic properties (PMID 3108257).
  L-Malate + NADP+ => CO2 + Pyruvate + NADPH; cofactor Mn2+; pH 8, 60 °C; concentration(L-Malate) 0.001 M, Vmax 0.0003 mol s^-1 g^-1, concentration(NADP+) 5e-05 M, Km(NADP+) 3e-06 M, concentration(Mn2+) 0.0001 M, kcat/Km(NADP+) 1e+07 M^-1 s^-1, Km(L-Malate) 1.8e-05 M, concentration(unknown compound) 0.001 to 0.003 mg/ml, kcat/Km(L-Malate) 1.66e+06 M^-1 s^-1
  NADP+ + L-Malate => NADPH + CO2 + Pyruvate; cofactor Mg2+; pH 8, 60 °C; Km(NADP+) 5e-06 M, kcat/Km(NADP+) 9e+06 M^-1 s^-1, concentration(L-Malate) 0.001 M, Vmax 0.00045 mol s^-1 g^-1, concentration(Mg2+) 0.0001 M, concentration(unknown compound) 0.001 to 0.003 mg/ml, kcat/Km(L-Malate) 6.9e+05 M^-1 s^-1, concentration(NADP+) 5e-05 M, Km(L-Malate) 6.5e-05 M
  L-Malate + NADP+ => Pyruvate + CO2 + NADPH; cofactor Ammonium sulfate, Mg2+; pH 8, 60 °C; concentration(Ammonium sulfate) 0.05 M, Km(NADP+) 1.2e-05 M, concentration(NADP+) 5e-05 M, kcat/Km(L-Malate) 7.2e+05 M^-1 s^-1, Km(L-Malate) 8.3e-05 M, kcat/Km(NADP+) 5e+06 M^-1 s^-1, concentration(Mg2+) 0.005 M, concentration(L-Malate) 0.001 M, concentration(unknown compound) 0.001 to 0.003 mg/ml, Vmax 0.0006 mol s^-1 g^-1
  NADP+ + L-Malate => Pyruvate + NADPH + CO2; cofactor Ammonium sulfate, Mn2+; pH 8, 60 °C; Km(L-Malate) 7.1e-05 M, concentration(unknown compound) 0.001 to 0.003 mg/ml, concentration(Ammonium sulfate) 0.05 M, Vmax 0.0006667 mol s^-1 g^-1, kcat/Km(NADP+) 5e+06 M^-1 s^-1, kcat/Km(L-Malate) 9.3e+05 M^-1 s^-1, specific enz. activity 0.00061 katal g^-1, concentration(L-Malate) 0.001 M, concentration(NADP+) 5e-05 M, Km(NADP+) 1.25e-05 M, concentration(Mn2+) 0.0001 M
  L-Malate + NADP+ => Pyruvate + NADPH + CO2; cofactor Mn2+; pH 8, 85 °C; concentration(Mn2+) 0.0001 M, concentration(unknown compound) 0.001 mg/ml, concentration(NADP+) 5e-05 M, kcat 376 s^-1, concentration(L-Malate) 0.001 M
Zea mays: malate dehydrogenase (oxaloacetate-decarboxylating) (NADP+) (EC 1.1.1.40).
  L-Malate + NADP+ => H+ + Pyruvate + CO2 + NADPH; rate law Michaelis-Menten; recombinant; pH 8, 30 °C; kcat/Km(NADP+) 2.52e+07 M^-1 s^-1, concentration(Mg2+) 0.01 M, concentration(NADP+) 0 to 0.0005 M, Km(NADP+) 8e-06 ± 3e-07 M, concentration(L-Malate) 0.004 M, kcat 201.3 ± 6.4 s^-1
  L-Malate + NADP+ => H+ + Pyruvate + CO2 + NADPH; rate law Michaelis-Menten; recombinant; pH 8, 30 °C; concentration(NADP+) 0.0005 M, kcat 201.3 ± 6.4 s^-1, concentration(L-Malate) 0 to 0.004 M, Km(L-Malate) 0.00023 ± 1e-05 M, concentration(Mg2+) 0.01 M
  L-Malate + NADP+ => H+ + CO2 + NADPH + Pyruvate; rate law Competitive inhibition; recombinant; pH 8, 30 °C; kcat 201.3 ± 6.4 s^-1, Ki(Adenosine 2'-phosphate) 0.0001045 ± 1.2e-06 M, concentration(Mg2+) 0.01 M, Km(NADP+) 8e-06 ± 3e-07 M, concentration(L-Malate) 0.004 M, concentration(NADP+) 0 to 0.002 M
  NADP+ + L-Malate => NADPH + CO2 + H+ + Pyruvate; rate law Michaelis-Menten; recombinant; pH 8; kcat 107.8 ± 1.2 s^-1, Km(NADP+) 2.07e-05 ± 1.8e-06 M, kcat/Km(NADP+) 5.2e+06 M^-1 s^-1
  NADP+ + L-Malate => H+ + NADPH + Pyruvate + CO2; rate law Michaelis-Menten; recombinant; pH 8; Km(L-Malate) 0.00051 ± 3e-05 M, kcat/Km(L-Malate) 2.113e+05 M^-1 s^-1, kcat 107.8 ± 1.2 s^-1, concentration(L-Malate) 0 to 0.032 M
  L-Malate + NADP+ => Pyruvate + CO2 + H+ + NADPH; rate law Michaelis-Menten; recombinant; pH 8; concentration(L-Malate) 0 to 0.032 M, Km(L-Malate) 0.00058 ± 3e-05 M, kcat 72.7 ± 0.8 s^-1, kcat/Km(L-Malate) 1.254e+05 M^-1 s^-1
  NADP+ + L-Malate => CO2 + H+ + Pyruvate + NADPH; rate law Michaelis-Menten; recombinant; pH 8; kcat 72.7 ± 0.8 s^-1, kcat/Km(NADP+) 1.7e+06 M^-1 s^-1, Km(NADP+) 4.21e-05 ± 3.4e-06 M
  NADP+ + L-Malate => CO2 + NADPH + H+ + Pyruvate; rate law Michaelis-Menten; recombinant; pH 8; kcat/Km(L-Malate) 2.388e+05 M^-1 s^-1, Km(L-Malate) 0.00034 ± 2e-05 M, kcat 71.6 ± 0.8 s^-1, concentration(L-Malate) 0 to 0.032 M
  NADP+ + L-Malate => NADPH + H+ + Pyruvate + CO2; rate law Michaelis-Menten; recombinant; pH 8; concentration(L-Malate) 0 to 0.032 M, kcat/Km(L-Malate) 4500 M^-1 s^-1, Km(L-Malate) 0.00073 ± 4e-05 M, kcat 3.3 ± 0.2 s^-1
  NADP+ + L-Malate => Pyruvate + CO2 + H+ + NADPH; rate law Michaelis-Menten; recombinant; pH 7; kcat 12.9 ± 0.7 s^-1, concentration(L-Malate) 0 to 0.032 M, kcat/Km(L-Malate) 2.3e+04 M^-1 s^-1, Km(L-Malate) 0.00055 ± 2e-05 M
  NADP+ + L-Malate => NADPH + H+ + CO2 + Pyruvate; rate law Substrate inhibition; recombinant; pH 7; unknown(L-Malate) 0.00121 ± 0.00024 M, unknown(L-Malate) 4e-05 ± 5e-06 M, unknown 0.38 ± 0.02, kcat 73.7 ± 3.4 s^-1, unknown(L-Malate) 1.842e+06 M^-1 s^-1, concentration(L-Malate) 0 to 0.032 M
  L-Malate + NADP+ => H+ + Pyruvate + CO2 + NADPH; rate law Substrate inhibition; recombinant; pH 7; unknown(L-Malate) 0.00129 ± 0.00025 M, unknown(L-Malate) 0.00013 ± 7e-06 M, concentration(L-Malate) 0 to 0.032 M, unknown(L-Malate) 2.1e+04 M^-1 s^-1, unknown 0.44 ± 0.03, kcat 2.8 ± 0.2 s^-1
  L-Malate + NADP+ => NADPH + H+ + Pyruvate + CO2; pH 8; specific enz. activity 7.333e-05 katal g^-1, concentration(L-Malate) 5e-05 to 0.01 M, concentration(NADP+) 0.0002 M, Km(L-Malate) 0.00023 M
  NADP+ + L-Malate => NADPH + CO2 + H+ + Pyruvate; pH 8; concentration(NADP+) 0.0002 M, concentration(L-Malate) 5e-05 to 0.01 M, Km(L-Malate) 0.00074 M, specific enz. activity 6.167e-06 katal g^-1
Zea mays: malate dehydrogenase (oxaloacetate-decarboxylating) (NADP+) (EC 1.1.1.40). Source: Identification of domains involved in tetramerization and malate inhibition of maize C4-NADP-malic enzyme (PMID 17150960).
  L-Malate + NADP+ => H+ + Pyruvate + CO2 + NADPH; rate law Michaelis-Menten; recombinant; pH 7; concentration(L-Malate) 0 to 0.032 M, kcat 0.16 ± 0.01 s^-1, Km(L-Malate) 0.00051 ± 6e-05 M, kcat/Km(L-Malate) 300 M^-1 s^-1
  NADP+ + L-Malate => Pyruvate + CO2 + NADPH + H+; rate law Michaelis-Menten; recombinant; pH 8; kcat/Km(NADP+)  to 1e+04 M^-1 s^-1, Km(NADP+) 3.12e-05 ± 3.6e-06 M, kcat 0.24 ± 0.003 s^-1
  L-Malate + NADP+ => NADPH + Pyruvate + H+ + CO2; rate law Michaelis-Menten; recombinant; pH 8; kcat/Km(L-Malate) 420 M^-1 s^-1, Km(L-Malate) 0.00059 ± 3e-05 M, concentration(L-Malate) 0 to 0.032 M, kcat 0.24 ± 0.003 s^-1
  NADP+ + L-Malate => NADPH + H+ + Pyruvate + CO2; rate law Michaelis-Menten; recombinant; pH 8; kcat 71.6 ± 0.8 s^-1, kcat/Km(NADP+) 2.7e+06 M^-1 s^-1, Km(NADP+) 2.56e-05 ± 2.1e-06 M
  L-Malate + NADP+ => Pyruvate + CO2 + H+ + NADPH; rate law Michaelis-Menten; recombinant; pH 8; kcat/Km(NADP+) 1e+05 M^-1 s^-1, Km(NADP+) 3.12e-05 ± 2.7e-06 M, kcat 3.3 ± 0.2 s^-1
  NADP+ + L-Malate => CO2 + H+ + Pyruvate + NADPH; rate law Michaelis-Menten; recombinant; pH 8; kcat/Km(NADP+) 6e+05 M^-1 s^-1, Km(NADP+) 4.2e-05 ± 3.2e-06 M, kcat 25 ± 2 s^-1
  L-Malate + NADP+ => H+ + CO2 + NADPH + Pyruvate; rate law Michaelis-Menten; recombinant; pH 8; kcat 25 ± 2 s^-1, Km(L-Malate) 0.00047 ± 3e-05 M, kcat/Km(L-Malate) 5.31e+04 M^-1 s^-1
  L-Malate + NADP+ => Pyruvate + CO2 + NADPH + H+; rate law Michaelis-Menten; recombinant; pH 7; Km(L-Malate) 0.00042 ± 2e-05 M, concentration(L-Malate) 0 to 0.032 M, kcat 55.4 ± 0.6 s^-1, kcat/Km(L-Malate) 1.31e+05 M^-1 s^-1
  L-Malate + NADP+ => CO2 + H+ + Pyruvate + NADPH; rate law Substrate inhibition; recombinant; pH 7; unknown(L-Malate) 0.00021 ± 6e-05 M, kcat 51.7 ± 8.8 s^-1, unknown(L-Malate) 0.00223 ± 0.00109 M, concentration(L-Malate) 0 to 0.032 M, unknown 0.32 ± 0.05, unknown(L-Malate) 2.71e+05 M^-1 s^-1
Zea mays: malate dehydrogenase (oxaloacetate-decarboxylating) (NADP+) (EC 1.1.1.40). Source: Two Forms of NADP-dependent Malic Enzyme in Expanding Maize Leaves (PMID 24407260).
  L-Malate + NADP+ => CO2 + H+ + NADPH + Pyruvate; tissue leaf; cofactor Mn2+; rate law Hyperbolic; pH 7.45, 25 °C; concentration(Mn2+) 0.002 M, Km(NADP+) 1.42e-05 M, concentration(L-Malate) 0.000125 to 0.0025 M, concentration(NADP+) 2.4e-06 to 9.6e-05 M, concentration(unknown compound) 0.0215 mg/ml, Km(L-Malate) 0.00052 M
  NADP+ + L-Malate => H+ + CO2 + Pyruvate + NADPH; tissue leaf; cofactor Mn2+; rate law Hyperbolic; pH 7.45, 25 °C; concentration(L-Malate) 2e-05 to 0.0005 M, concentration(Mn2+) 0.002 M, concentration(unknown compound) 0.0285 mg/ml, Km(L-Malate) 9.1e-05 M, concentration(NADP+) 2.7e-06 to 0.00023 M, Km(NADP+) 1.74e-05 M
  L-Malate + NADP+ => CO2 + Pyruvate + NADPH + H+; tissue leaf; cofactor Mn2+; rate law Hyperbolic; pH 6.4, 25 °C; concentration(Mn2+) 0.002 M, Km(NADP+) 6.9e-06 M, concentration(unknown compound) 0.028 mg/ml, Km(L-Malate) 0.00018 M, concentration(NADP+) 0.0001 M, concentration(L-Malate) 0.005 M
  L-Malate + NADP+ => NADPH + Pyruvate + CO2 + H+; tissue leaf; cofactor Mn2+; rate law Hyperbolic; pH 7.4, 25 °C; concentration(Mn2+) 0.002 M, Km(L-Malate) 0.00031 M, concentration(NADP+) 0.0001 M, Km(NADP+) 1.3e-05 M, concentration(L-Malate) 0.005 M, concentration(unknown compound) 0.028 mg/ml
  L-Malate + NADP+ => NADPH + Pyruvate + CO2 + H+; tissue leaf; cofactor Mn2+; rate law Hyperbolic; pH 8.4, 25 °C; concentration(L-Malate) 0.005 M, concentration(unknown compound) 0.028 mg/ml, concentration(Mn2+) 0.002 M, Km(NADP+) 1e-05 M, Km(L-Malate) 0.00101 M, concentration(NADP+) 0.0001 M
  NADP+ + L-Malate => Pyruvate + CO2 + NADPH + H+; tissue leaf; cofactor Mg2+; rate law Hyperbolic; pH 6.4, 25 °C; Km(NADP+) 8e-06 M, concentration(Mg2+) 0.002 M, Km(L-Malate) 0.00042 M, concentration(NADP+) 0.0001 M, concentration(L-Malate) 0.005 M, concentration(unknown compound) 0.028 mg/ml
  NADP+ + L-Malate => NADPH + CO2 + Pyruvate + H+; tissue leaf; cofactor Mg2+; rate law Hyperbolic; pH 7.4, 25 °C; Km(NADP+) 1.21e-05 M, concentration(NADP+) 0.0001 M, Km(L-Malate) 0.0007 M, concentration(L-Malate) 0.005 M, concentration(unknown compound) 0.028 mg/ml, concentration(Mg2+) 0.002 M
  L-Malate + NADP+ => Pyruvate + CO2 + NADPH + H+; tissue leaf; cofactor Mg2+; rate law Hyperbolic; pH 8.4, 25 °C; concentration(unknown compound) 0.028 mg/ml, concentration(NADP+) 0.0001 M, concentration(Mg2+) 0.002 M, concentration(L-Malate) 0.005 M, Km(NADP+) 1.15e-05 M, Km(L-Malate) 0.00162 M
  L-Malate + NADP+ => Pyruvate + NADPH + H+ + CO2; tissue leaf; cofactor Mn2+; rate law Hyperbolic; pH 6.4, 25 °C; Km(L-Malate) 7e-05 M, concentration(Mn2+) 0.002 M, Km(NADP+) 7.5e-06 M, concentration(L-Malate) 0.005 M, concentration(unknown compound) 0.0065 mg/ml, concentration(NADP+) 0.0001 M
  NADP+ + L-Malate => CO2 + Pyruvate + H+ + NADPH; tissue leaf; cofactor Mn2+; rate law Hyperbolic; pH 7.4, 25 °C; Km(L-Malate) 0.00015 M, concentration(NADP+) 0.0001 M, concentration(L-Malate) 0.005 M, Km(NADP+) 1.23e-05 M, concentration(unknown compound) 0.0065 mg/ml, concentration(Mn2+) 0.002 M
  L-Malate + NADP+ => NADPH + H+ + Pyruvate + CO2; tissue leaf; cofactor Mn2+; rate law Hyperbolic; pH 8.4, 25 °C; concentration(Mn2+) 0.002 M, concentration(L-Malate) 0.005 M, concentration(NADP+) 0.0001 M, Km(NADP+) 7e-06 M, concentration(unknown compound) 0.0065 mg/ml, Km(L-Malate) 0.00067 M
  L-Malate + NADP+ => H+ + CO2 + Pyruvate + NADPH; tissue leaf; cofactor Mg2+; rate law Hyperbolic; pH 6.4, 25 °C; concentration(L-Malate) 0.005 M, Km(NADP+) 6.6e-06 M, Km(L-Malate) 0.00038 M, concentration(Mg2+) 0.002 M, concentration(NADP+) 0.0001 M, concentration(unknown compound) 0.0065 mg/ml
  NADP+ + L-Malate => H+ + Pyruvate + NADPH + CO2; tissue leaf; cofactor Mg2+; rate law Hyperbolic; pH 7.4, 25 °C; concentration(Mg2+) 0.002 M, Km(L-Malate) 0.00114 M, Km(NADP+) 1.25e-05 M, concentration(L-Malate) 0.005 M, concentration(NADP+) 0.0001 M, concentration(unknown compound) 0.0065 mg/ml
  L-Malate + NADP+ => NADPH + Pyruvate + H+ + CO2; tissue leaf; cofactor Mg2+; rate law Hyperbolic; pH 8.4, 25 °C; concentration(unknown compound) 0.0065 mg/ml, concentration(L-Malate) 0.005 M, Km(NADP+) 1.93e-05 M, concentration(Mg2+) 0.002 M, Km(L-Malate) 0.00179 M, concentration(NADP+) 0.0001 M
Zea mays: malate dehydrogenase (oxaloacetate-decarboxylating) (NADP+) (EC 1.1.1.40), MOD1 (P16243).
  NADP+ + L-Malate => NADPH + CO2 + H+ + Pyruvate; tissue leaf; cofactor Mn2+; rate law Hyperbolic; pH 7.4, 30 °C; Km(L-Malate) 0.00018 M, concentration(Mn2+) 0.001 M, concentration(NADP+) 0.000154 M, concentration(L-Malate) 5e-05 to 0.001 M
Zea mays: malate dehydrogenase (oxaloacetate-decarboxylating) (NADP+) (EC 1.1.1.40), MOD1 (P16243).
  NADP+ + L-Malate => Pyruvate + NADPH + CO2 + H+; tissue leaf; cofactor Mg2+; pH 8, 30 °C; concentration(unknown compound) 0.0025 mg/ml, concentration(Mg2+) 0.01 M, Km(L-Malate) 0.000103 M, concentration(NADP+) 0.0005 M
  L-Malate + NADP+ => CO2 + NADPH + H+ + Pyruvate; tissue leaf; cofactor Mn2+; pH 8, 30 °C; concentration(NADP+) 0.0005 M, Km(L-Malate) 0.000304 M, concentration(Mn2+) 0.01 M, concentration(unknown compound) 0.0025 mg/ml
  NADP+ + L-Malate => Pyruvate + NADPH + CO2 + H+; tissue leaf; cofactor Mg2+; pH 7, 30 °C; concentration(Mg2+) 0.01 M, Km(L-Malate) 2.2e-05 M, concentration(NADP+) 0.0005 M, concentration(unknown compound) 0.0025 mg/ml
  L-Malate + NADP+ => NADPH + H+ + Pyruvate + CO2; tissue leaf; cofactor Mn2+; pH 7, 30 °C; concentration(Mn2+) 0.01 M, Km(L-Malate) 9.8e-05 M, concentration(unknown compound) 0.0025 mg/ml, concentration(NADP+) 0.0005 M
  L-Malate + NADP+ => Pyruvate + NADPH + CO2 + H+; tissue leaf; cofactor Mg2+; rate law Biphasic; pH 8, 30 °C; Km(Mg2+) 0.00023 M, Vmax 0.000265 mol s^-1 g^-1, concentration(NADP+) 0.0005 M, Km(Mg2+) 5e-05 M, Hill coefficient(Mg2+) 0.71, Vmax/Km(Mg2+) 2.317 l g^-1 s^-1, concentration(L-Malate) 0.004 M, concentration(unknown compound) 0.0025 mg/ml, Vmax/Km(Mg2+) 5.517 l g^-1 s^-1, concentration(Mg2+) 0 to 0.01 M, Vmax 0.0005317 mol s^-1 g^-1
  L-Malate + NADP+ => NADPH + CO2 + Pyruvate + H+; tissue leaf; cofactor Mn2+; pH 8, 30 °C; Km(Mn2+) 1.1e-05 M, Vmax 0.001017 mol s^-1 g^-1, concentration(unknown compound) 0.0025 mg/ml, concentration(Mn2+) 0 to 0.0003 M, Hill coefficient(Mn2+) 0.84, Vmax/Km(Mn2+) 91.67 l g^-1 s^-1, concentration(L-Malate) 0.004 M, concentration(NADP+) 0.0005 M
  L-Malate + NADP+ => H+ + Pyruvate + CO2 + NADPH; tissue leaf; cofactor Co2+; rate law Biphasic; pH 8, 30 °C; Vmax 6.833e-06 mol s^-1 g^-1, Km(Co2+) 8.7e-05 M, Hill coefficient(Co2+) 1.1, Vmax/Km(Co2+) 0.1167 l g^-1 s^-1, concentration(L-Malate) 0.004 M, concentration(NADP+) 0.0005 M, concentration(Co2+) 0 to 0.0002 M, Vmax/Km(Co2+) 0.08333 l g^-1 s^-1, concentration(unknown compound) 0.0025 mg/ml, Vmax 4.167e-06 mol s^-1 g^-1, Km(Co2+) 3.4e-05 M
  NADP+ + L-Malate => NADPH + CO2 + Pyruvate + H+; tissue leaf; cofactor Cd2+; pH 8, 30 °C; Vmax/Km(Cd2+) 0.05 l g^-1 s^-1, concentration(unknown compound) 0.0025 mg/ml, Hill coefficient(Cd2+) 0.9, Km(Cd2+) 0.00067 M, Vmax 3.167e-05 mol s^-1 g^-1, concentration(Cd2+) 0 to 0.01 M, concentration(NADP+) 0.0005 M, concentration(L-Malate) 0.004 M
  NADP+ + L-Malate => NADPH + CO2 + Pyruvate + H+; tissue leaf; cofactor Mg2+; rate law Biphasic; pH 7, 30 °C; Vmax/Km(Mg2+) 0.1433 l g^-1 s^-1, Km(Mg2+) 0.00011 M, Vmax 5.5e-05 mol s^-1 g^-1, Hill coefficient(Mg2+) 0.71, Km(Mg2+) 0.00094 M, concentration(Mg2+) 0 to 0.01 M, concentration(NADP+) 0.0005 M, Vmax 0.000135 mol s^-1 g^-1, concentration(L-Malate) 0.004 M, Vmax/Km(Mg2+) 0.5 l g^-1 s^-1, concentration(unknown compound) 0.0025 mg/ml
  NADP+ + L-Malate => CO2 + Pyruvate + NADPH + H+; tissue leaf; cofactor Mn2+; rate law Biphasic; pH 7, 30 °C; concentration(L-Malate) 0.004 M, Hill coefficient(Mn2+) 0.67, concentration(unknown compound) 0.0025 mg/ml, concentration(Mn2+) 0 to 0.01 M, Vmax 9.5e-05 mol s^-1 g^-1, Vmax 2.333e-05 mol s^-1 g^-1, concentration(NADP+) 0.0005 M, Vmax/Km(Mn2+) 0.05167 l g^-1 s^-1, Vmax/Km(Mn2+) 19.5 l g^-1 s^-1, Km(Mn2+) 1.2e-06 M, Km(Mn2+) 0.00183 M
  L-Malate + NADP+ => H+ + NADPH + CO2 + Pyruvate; tissue leaf; inhibited by Ba2+; cofactor Mg2+; rate law Mixed inhibition; pH 8, 30 °C; concentration(L-Malate) 0.004 M, concentration(Ba2+) 0 to 0.04 M, concentration(NADP+) 0.0005 M, Ki(Ba2+) 0.01 M, concentration(Mg2+) 0.0002 to 0.005 M
  L-Malate + NADP+ => H+ + NADPH + CO2 + Pyruvate; tissue leaf; inhibited by Strontium; cofactor Mg2+; rate law Mixed inhibition; pH 8, 30 °C; Ki(Strontium) 0.008 M, concentration(NADP+) 0.0005 M, concentration(Mg2+) 0.0002 to 0.005 M, concentration(L-Malate) 0.004 M
  NADP+ + L-Malate => Pyruvate + NADPH + H+ + CO2; tissue leaf; inhibited by Cd2+; cofactor Mg2+; rate law Mixed inhibition; pH 8, 30 °C; concentration(L-Malate) 0.004 M, concentration(NADP+) 0.0005 M, Ki(Cd2+) 0.008 M, concentration(Mg2+) 0.0002 to 0.005 M
  NADP+ + L-Malate => Pyruvate + H+ + CO2 + NADPH; tissue leaf; inhibited by Ca2+; cofactor Mg2+; rate law Mixed inhibition; pH 8, 30 °C; concentration(Mg2+) 0.0002 to 0.005 M, Ki(Ca2+) 0.0022 M, concentration(L-Malate) 0.004 M, concentration(NADP+) 0.0005 M
  NADP+ + L-Malate => CO2 + Pyruvate + H+ + NADPH; tissue leaf; inhibited by Ni2+; cofactor Mg2+; rate law Mixed inhibition; pH 8, 30 °C; concentration(NADP+) 0.0005 M, concentration(Mg2+) 0.0002 to 0.005 M, Ki(Ni2+) 0.001 M, concentration(L-Malate) 0.004 M
  L-Malate + NADP+ => Pyruvate + CO2 + H+ + NADPH; tissue leaf; inhibited by Be2+; cofactor Mg2+; rate law Mixed inhibition; pH 8, 30 °C; concentration(Mg2+) 0.0002 to 0.005 M, concentration(L-Malate) 0.004 M, Ki(Be2+) 0.00075 M, concentration(NADP+) 0.0005 M
  NADP+ + L-Malate => Pyruvate + CO2 + H+ + NADPH; tissue leaf; inhibited by Cu2+; cofactor Mg2+; rate law Mixed inhibition; pH 8, 30 °C; concentration(Cu2+) 0 to 0.002 M, concentration(L-Malate) 0.004 M, concentration(NADP+) 0.0005 M, concentration(Mg2+) 0.0002 to 0.005 M, Ki(Cu2+) 0.00065 M
  L-Malate + NADP+ => NADPH + H+ + Pyruvate + CO2; tissue leaf; inhibited by Co2+; cofactor Mg2+; rate law Mixed inhibition; pH 8, 30 °C; concentration(L-Malate) 0.004 M, concentration(NADP+) 0.0005 M, Ki(Co2+) 0.0001 M, concentration(Mg2+) 0.0002 to 0.005 M
  L-Malate + NADP+ => H+ + CO2 + Pyruvate + NADPH; tissue leaf; inhibited by Zn2+; cofactor Mg2+; rate law Mixed inhibition; pH 8, 30 °C; concentration(Mg2+) 0.0002 to 0.005 M, Ki(Zn2+) 7.5e-05 M, concentration(Zn2+) 0 to 0.0005 M, concentration(L-Malate) 0.004 M, concentration(NADP+) 0.0005 M
  L-Malate + NADP+ => H+ + CO2 + NADPH + Pyruvate; tissue leaf; inhibited by Hg2+; cofactor Mg2+; rate law Mixed inhibition; pH 8, 30 °C; concentration(Mg2+) 0.0002 to 0.005 M, Ki(Hg2+) 1e-08 M, concentration(L-Malate) 0.004 M, concentration(NADP+) 0.0005 M
Zea mays: malate dehydrogenase (oxaloacetate-decarboxylating) (NADP+) (EC 1.1.1.40), MOD1 (P16243). Source: Non-photosynthetic 'malic enzyme' from maize: a constituvely expressed enzyme that responds to plant defence inducers (PMID 11352460).
  L-Malate + NADP+ => H+ + CO2 + Pyruvate + NADPH; tissue root; cofactor Mg2+; pH 7, 30 °C; concentration(NADP+) 0.0005 M, concentration(L-Malate) 0.004 M, Km(Mg2+) 0.000225 M, Km(NADP+) 6e-06 M, concentration(Mg2+) 0.01 M, Km(Mg2+) 3.5e-05 M, Km(L-Malate) 0.00026 M
  NADP+ + L-Malate => NADPH + Pyruvate + H+ + CO2; tissue root; cofactor Mg2+; pH 8, 30 °C; Km(Mg2+) 5.7e-05 M, concentration(NADP+) 0.0005 M, concentration(L-Malate) 0.004 M, Km(Mg2+) 0.000192 M, concentration(Mg2+) 0.01 M, Km(L-Malate) 0.00068 M, Km(NADP+) 2e-05 M
  NADP+ + L-Malate => H+ + Pyruvate + NADPH + CO2; tissue leaf; cofactor Mg2+; pH 7, 30 °C; Km(NADP+) 6.9e-06 M, concentration(L-Malate) 0.004 M, concentration(NADP+) 0.0005 M, Km(L-Malate) 0.00017 M, concentration(Mg2+) 0.01 M, Km(Mg2+) 9.9e-05 M, Km(Mg2+) 2.2e-05 M
  L-Malate + NADP+ => NADPH + Pyruvate + CO2 + H+; tissue leaf; cofactor Mg2+; pH 8, 30 °C; Km(Mg2+) 0.000126 M, Km(NADP+) 1.62e-05 M, Km(L-Malate) 0.00065 M, Km(Mg2+) 3.2e-05 M, concentration(Mg2+) 0.01 M, concentration(NADP+) 0.0005 M, concentration(L-Malate) 0.004 M
  NADP+ + L-Malate => Pyruvate + H+ + NADPH + CO2; tissue leaf; cofactor Mg2+; pH 7, 30 °C; Km(Mg2+) 0.0009 M, concentration(L-Malate) 0.004 M, concentration(NADP+) 0.0005 M, concentration(Mg2+) 0.01 M, Km(L-Malate) 9e-05 M, Km(Mg2+) 0.00012 M, Km(NADP+) 2.5e-05 M
  NADP+ + L-Malate => H+ + NADPH + Pyruvate + CO2; tissue leaf; cofactor Mg2+; pH 8, 30 °C; Km(Mg2+) 0.00023 M, Km(L-Malate) 0.00019 M, Km(Mg2+) 5e-05 M, concentration(Mg2+) 0.01 M, concentration(L-Malate) 0.004 M, Km(NADP+) 8.6e-06 M, concentration(NADP+) 0.0005 M
Zea mays: malate dehydrogenase (oxaloacetate-decarboxylating) (NADP+) (EC 1.1.1.40), MOD1 (P16243). Source: Maize C4 NADP-malic enzyme. Expression in Escherichia coli and characterization of site-directed mutants at the putative nucleoside-binding sites (PMID 12562758).
  L-Malate + NADP+ => NADPH + CO2 + Pyruvate; tissue bundle sheath; recombinant; pH 8; Km(NADP+) 8e-06 M, kcat/Km(NADP+) 2.52e+07 M^-1 s^-1, Km(L-Malate) 0.00023 M, kcat 201.3 s^-1
  NADP+ + L-Malate => Pyruvate + NADPH + CO2; tissue leaf; pH 8; Km(NADP+) 8.6e-06 M, Km(L-Malate) 0.00019 M, kcat 30.8 s^-1, kcat/Km(NADP+) 3.6e+07 M^-1 s^-1
  NADP+ + L-Malate => NADPH + CO2 + Pyruvate; tissue bundle sheath
  NADP+ + L-Malate => Pyruvate + CO2 + NADPH; tissue bundle sheath
Zea mays: malate dehydrogenase (oxaloacetate-decarboxylating) (NADP+) (EC 1.1.1.40), MOD1 (P16243). Source: Basic residues play key roles in catalysis and NADP(+)-specificity in maize (Zea mays L.) photosynthetic NADP(+)-dependent malic enzyme (PMID 15245332).
  L-Malate + NADP+ => H+ + Pyruvate + NADPH + CO2; activated by Mg2+
  L-Malate + NADP+ => CO2 + H+ + NADPH + Pyruvate; activated by Mg2+; inhibited by Adenosine 2'-phosphate
  NADP+ + L-Malate => Pyruvate + CO2 + H+ + NADPH; activated by Mg2+; inhibited by AMP; rate law Competitive inhibition; recombinant; pH 8, 30 °C; Ki(AMP) 0.0004392 ± 6.2e-06 M, concentration(L-Malate) 0.004 M, kcat 201.3 ± 6.4 s^-1, Km(NADP+) 8e-06 ± 3e-07 M, concentration(NADP+) 0 to 0.002 M, concentration(Mg2+) 0.01 M